Automatic matches of the figure's words to Homo sapiens gene names (unchecked): BDNF, SGK1, GSK3B, SIRT1, PAF1, NLRP3, NGF, DCX, IL1B

Caption: S. baicalensis: molecular mechanisms underlying neuroprotection and anxiolytic/antidepressant-like effects. By acting as MAO A/B inhibitors, S. baicalensis and its bioactive ingredients (mostly baicalin and baicalein) induce monoamine, and mostly DA release. At the same time, they act as partial, subtype-selective GABAA receptor ligands and also foster the interaction of GABAA receptors with TrkB to potentiate GABA-induced signaling. By increasing cAMP/pERK and PI3K/pAKT signaling, they promote the synthesis of neurotrophic factors (BDNF and NGF) as well as neurogenesis. S. baicalensis promotes anti-inflammatory effects through inhibition of HMBG1/TLR4/NF-k, AKT/SIRT1/NF-k, and GSK3/NF-k axes. This leads to a reduction in NLRP3 and proinflammatory cytokines levels. At the same time, S. baicalensis promotes anti-oxidant effects which are bound to both Ca2+/CAMKII pathway inhibition and mitochondrial protection. By downregulating SGK1 and FKBP5, S. baicalensis also counteracts alterations in glucocorticoid receptors (GR) associated with phosphorylation of its crucial serine residues and HPA axis hyperactivity.
Paper: Potential Antidepressant Effects of Scutellaria baicalensis, Hericium erinaceus and Rhodiola rosea. Fiona Limanaqi, et al. Antioxidants (Basel). 2020 Mar;9(3):234. PMC7139475, F2
Pathway figure: Antidepressant Effects of Scutellaria baicalensis, Hericium erinaceus and Rhodiola rosea
